Drug group: Tacalcitol
KEGG drug group DG00395

Class:
- Gastrointestinal agent
- DG01607  Vitamin D derivatives
- DG01606  Activated vitamin D3

Members:
- D08554  Tacalcitol (INN)
- D01472  Tacalcitol hydrate (JP18)  <JP>

Comment:
- ATC code: D05AX04
